3-methyl-9-(2-oxa-2lambda(5)-2H-1,3,2-oxazaphosphorine-2-cyclohexyl)-3,6,9-triazaspiro(5.5)undecane
Mus musculus, Comparative Toxicogenomics Database, MeSH C527793

3-methyl-9-(2-oxa-2lambda(5)-2H-1,3,2-oxazaphosphorine-2-cyclohexyl)-3,6,9-triazaspiro(5.5)undecane results in decreased expression of protein:
- Cdc25c, Cdk7 (PMID 18176113)

3-methyl-9-(2-oxa-2lambda(5)-2H-1,3,2-oxazaphosphorine-2-cyclohexyl)-3,6,9-triazaspiro(5.5)undecane results in increased expression of protein:
- Ccnb1 (PMID 18176113)

3-methyl-9-(2-oxa-2lambda(5)-2H-1,3,2-oxazaphosphorine-2-cyclohexyl)-3,6,9-triazaspiro(5.5)undecane affects the phosphorylation of protein:
- Cdk1 (PMID 18176113)
